An enzyme

[Reaction]
* ATP + XMP + L-glutamine + H2O = AMP + diphosphate + GMP + L-glutamate (overall reaction)
* (1a) L-glutamine + H2O = L-glutamate + NH3
* (1b) ATP + XMP + NH3 = AMP + diphosphate + GMP

[Reactions in KEGG]
* L-Glutamine + H2O <=> L-Glutamate + Ammonia (R00256)
* 6-Thioxanthine 5'-monophosphate + ATP + L-Glutamine + H2O <=> 6-Thioguanosine monophosphate + AMP + Diphosphate + L-Glutamate (R08244)
* ATP + Xanthosine 5'-phosphate + L-Glutamine + H2O <=> AMP + Diphosphate + GMP + L-Glutamate (R01231)
* ATP + Xanthosine 5'-phosphate + Ammonia <=> AMP + Diphosphate + GMP (R01230)

[Substrates]
* ATP; XMP; L-glutamine; H2O; NH3

[Products]
* AMP; diphosphate; GMP; L-glutamate; NH3

[Pathways]
* Purine metabolism (map00230)
* Drug metabolism - other enzymes (map00983)
* Metabolic pathways (map01100)

Name of this enzyme: GMP synthase (glutamine-hydrolysing)
EC 6.3.5.2
Class: Ligases > Forming carbon-nitrogen bonds > Carbon-nitrogen ligases with glutamine as amido-N-donor
Systematic name: xanthosine-5'-phosphate:L-glutamine amido-ligase (AMP-forming)
Also called: GMP synthetase (glutamine-hydrolysing); guanylate synthetase (glutamine-hydrolyzing); guanosine monophosphate synthetase (glutamine-hydrolyzing); xanthosine 5'-phosphate amidotransferase; guanosine 5'-monophosphate synthetase

[Comment]
* Involved in the de novo biosynthesis of guanosine nucleotides. An N-terminal glutaminase domain binds L-glutamine and generates ammonia, which is transferred by a substrate-protective tunnel to the ATP-pyrophosphatase domain. The enzyme can catalyse the second reaction alone in the presence of ammonia.

[Orthologs]
* GMP synthase (glutamine-hydrolysing) (guaA, GMPS, K01951): human GMPS; budding yeast GUA1; Arabidopsis AT1G63660; E. coli guaA

[History]
* EC 6.3.5.2 created 1961, modified 2013

[References]
* LAGERKVIST U. Biosynthesis of guanosine 5'-phosphate. II. Amination of xanthosine 5'-phosphate by purified enzyme from pigeon liver. J Biol Chem 233:143-9 (1958) PMID:13563458
* Abrams R and Bentley M. Biosynthesis of nucleic acid purines. III. Guanosine 5'-phosphate formation from xanthosine 5'-phosphate and L-glutamine. Arch Biochem Biophys 79:91-110 (1959)
* Zalkin H et al. Identification of a trpG-related glutamine amide transfer domain in Escherichia coli GMP synthetase. J Biol Chem 260:3350-4 (1985) PMID:2982857
* Abbott JL et al. The effects of removing the GAT domain from E. coli GMP synthetase. Protein J 25:483-91 (2006) PMID:17103135
